# MCL1
Organism: Homo sapiens

Complexes listed under this subunit:
MCL1, BMF [PDB; PDB:8iqm]
HRK, MCL1 [PDB; PDB:9ugp]
MCL1, TNKS2 [PDB; PDB:3twu]
BID, MCL1 [PDB; PDB:2kbw, PDB:5c3f]
MCL1 x12, HUWE1 x12 [PDB; PDB:5c6h]
MCL1, BBC3 [PDB; PDB:6qfm, PDB:4bpi, PDB:4bpj]
MCL1 x2 [PDB; PDB:4hw2, PDB:5uum, PDB:6u6f, PDB:6fs2, PDB:6u67, PDB:5iez, PDB:6u65, PDB:4zbf]
MCL1-NOXA complex: MCL1, PMAIP1 [Compleat, ComplexPortal, hu.MAP3; PMID 16697956, 14634621, 14755292, 25618543]
MCL-1-BIM complex: BCL2L11 x2, MCL1 x2 [ComplexPortal, PDB; PMID 20066663, 14755292, 18209102; PDB:6qfi, PDB:2nl9, PDB:5vx2, PDB:6vbx, PDB:3KJ0, PDB:3KJ2, PDB:3kj0, PDB:3kj2]